MNXR120443: reaction in the MetaNetX namespace

Reaction: S-adenosyl-L-homocysteine (MNXM1102167) + fusarubinaldehyde (MNXM164777) + H(+) (MNXM1) = S-adenosyl-L-methionine (MNXM1363767) + 6-O-demethylfusarubinaldehyde (MNXM164376)
Mass and charge balanced.
Compounds:
- S-adenosyl-L-homocysteine (MNXM1102167; chebi:57856), C14H20N6O5S, charge 0, SMILES NC1=NC=NC2=C1N=CN2[C@@H]1O[C@H](CSCC[C@H]([NH3+])C(=O)[O-])[C@@H](O)[C@H]1O
- fusarubinaldehyde (MNXM164777; metacycM:CPD-18183), C15H14O5, charge 0, SMILES COC1=CC2=C(C(O)=C1)C(O)=C(C=O)C(CC(C)=O)=C2
- H(+) (MNXM1; mnx:PROTON), H, charge 1, SMILES [H+]
- S-adenosyl-L-methionine (MNXM1363767; chebi:59789), C15H23N6O5S, charge 1, SMILES C[S+](CC[C@H]([NH3+])C(=O)[O-])C[C@H]1O[C@@H](N2C=NC3=C2N=CN=C3N)[C@H](O)[C@@H]1O
- 6-O-demethylfusarubinaldehyde (MNXM164376; metacycM:CPD-18181), C14H12O5, charge 0, SMILES CC(=O)CC1=CC2=C(C(O)=CC(O)=C2)C(O)=C1C=O
EC numbers: 2.1.1

The same reaction in each source database:
- MetaCyc RXN-16857: S-adenosyl-L-methionine + 6-O-demethylfusarubinaldehyde => fusarubinaldehyde + S-adenosyl-L-homocysteine + H+
- ModelSEED rxn43785: S-Adenosyl-L-methionine + 3-acetonyl-1,6,8-trihydroxy-2-naphthaldehyde = S-Adenosyl-homocysteine + H+ + fusarubinaldehyde
